tRNA (guanine-N(7)-)-methyltransferase subunit TRM82
KEGG ortholog K15443
Symbol: TRM82, WDR4

Diseases
* Galloway-Mowat syndrome (H01722)
* Microcephaly syndrome (H02132)

Functional classification
* KEGG Orthology (KO) > Brite Hierarchies > Protein families: genetic information processing > Transfer RNA biogenesis
* Transfer RNA biogenesis > Eukaryotic type > tRNA modification factors > Methyltransferases

Genes in model organisms
* Homo sapiens (human): WDR4
* Mus musculus (house mouse): Wdr4
* Drosophila melanogaster (fruit fly): wuho
* Caenorhabditis elegans (nematode): wdr-4
* Saccharomyces cerevisiae (budding yeast): TRM82
* Arabidopsis thaliana (thale cress): TRM82
* Rattus norvegicus (rat): Wdr4
* Danio rerio (zebrafish): wdr4
* Schizosaccharomyces pombe (fission yeast): trm82
* Oryza sativa japonica (Japanese rice): 4334092

References
* Matsumoto K et al. RNA recognition mechanism of eukaryote tRNA (m7G46) methyltransferase (Trm8-Trm82 complex). FEBS Lett 581:1599-604 (2007) doi:10.1016/j.febslet.2007.03.023
